TRAK2: pathway-derived functional interactions
Reactome functional interaction network. Organism: Homo sapiens.

TRAK2 is acted on by [expression control] SIX5.
TRAK2 is functionally linked, without direction, to [same complex, shared input] RHOT1, RHOT2.